Diphenyl carbonate
KEGG compound C14507

## Properties
* Formula: C13H10O3
* Exact mass: 214.0630
* Mol weight: 214.22

## Cross-references
* CAS: 102-09-0
* PubChem: 17395507
* NIKKAJI: J5.004K
